Reaction: H2O + D-Phenylglycine amide <-> NH3 + D-Phenylglycine (SABIO-RK)
MetaNetX Reaction: MNXR133697

Escherichia coli: penicillin amidase (EC 3.5.1.11), pac (P06875). Source: The role of hydrophobic active-site residues in substrate specificity and acyl transfer activity of penicillin acylase (PMID 11985586).
  - D-Phenylglycine amide + H2O => D-Phenylglycine + NH3; recombinant; pH 7, 30 °C; kcat/Km(D-Phenylglycine amide) 750 M^-1 s^-1, kcat 30 s^-1, Km(D-Phenylglycine amide) 0.04 M
  - D-Phenylglycine amide + H2O => D-Phenylglycine + NH3